Curated chemical-gene interactions, Comparative Toxicogenomics Database
Organism: Mus musculus

The compound results in increased expression of protein:
- Csf3, Cxcl1, Il6 (PMID 36681128)
- Hmox1 (PMID 10975858)

The compound results in increased expression of mRNA:
- Hmox1 (PMID 10975858)

The compound results in decreased expression of protein:
- Nfkbia (PMID 36681128)

The compound results in increased localization of protein:
- Rela (PMID 36681128)

The compound affects the expression of mRNA:
- Scarb1 (PMID 36681128)

Interactions in context:
- SCARB1 inhibits the reaction [the compound results in increased expression of CCL2 protein] (PMID 36681128)
- SCARB1 inhibits the reaction [the compound results in increased expression of CSF3 protein] (PMID 36681128)
- SCARB1 inhibits the reaction [the compound results in increased expression of CXCL1 protein] (PMID 36681128)
- Acetylcysteine inhibits the reaction [the compound results in increased expression of HMOX1 protein] (PMID 10975858)
- SCARB1 inhibits the reaction [the compound results in increased expression of IL6 protein] (PMID 36681128)
- the compound inhibits the reaction [ferric oxide results in increased expression of MYD88 protein] (PMID 34982504)
- the compound inhibits the reaction [lipoteichoic acid results in increased expression of NOS2 protein] (PMID 23500011)
- the compound inhibits the reaction [lipoteichoic acid results in increased expression of PTGS2 protein] (PMID 23500011)
- SCARB1 inhibits the reaction [the compound results in increased localization of RELA protein] (PMID 36681128)
- the compound inhibits the reaction [ferric oxide results in increased expression of TLR2 protein] (PMID 34982504)
- the compound inhibits the reaction [ferric oxide results in increased expression of TLR4 protein] (PMID 34982504)
- the compound inhibits the reaction [ferric oxide results in increased expression of TNF protein] (PMID 34982504)

Effects on cell and tissue processes:
- [[Air Pollutants results in increased abundance of Particulate Matter] which results in increased inflammatory response] which results in increased abundance of the compound, in Hypothalamus (PMID 25358444)
- the compound results in increased monocyte extravasation, in Pulmonary Alveoli (PMID 36681128)
- SCARB1 inhibits the reaction [the compound results in increased monocyte extravasation], in Pulmonary Alveoli (PMID 36681128)
- the compound results in increased neutrophil extravasation, in Pulmonary Alveoli (PMID 36681128)
- SCARB1 inhibits the reaction [the compound results in increased neutrophil extravasation], in Pulmonary Alveoli (PMID 36681128)
- the compound results in increased T cell extravasation, in Pulmonary Alveoli (PMID 36681128)
- SCARB1 inhibits the reaction [the compound results in increased T cell extravasation], in Pulmonary Alveoli (PMID 36681128)

Compound: oxidized-L-alpha-1-palmitoyl-2-arachidonoyl-sn-glycero-3-phosphorylcholine (MeSH C472349)
